Reactions and enzymes of one metabolic pathway
- flavanone 2-hydroxylase (EC 1.14.14.162): (2S)-eriodictyol + reduced [NADPH-hemoprotein reductase] + dioxygen + H+ = 2-hydroxyeriodictyol + oxidized [NADPH-hemoprotein reductase] + H2O
   note: natural substrates, generic, protein
   ids: MetaCyc RXN-14077
- 2-hydroxyflavanone C-glucosyltransferase (EC 2.4.1.360): UDP-alpha-D-glucose + 1-(3,4-dihydroxyphenyl)-3-(2,4,6-trihydroxyphenyl)propane-1,3-dione = 1-(3,4-dihydroxyphenyl)-3-(3-C-glucosyl-2,4,6-trihydroxyphenyl)propane-1,3-dione + UDP + H+
   note: natural substrates
   ids: MetaCyc RXN-14079
- no enzyme assigned: 2-hydroxyeriodictyol = 1-(3,4-dihydroxyphenyl)-3-(2,4,6-trihydroxyphenyl)propane-1,3-dione + H+
   note: natural substrates
   ids: MetaCyc RXN-14078
-  (EC 4.2.1.M14): 1-(3,4-dihydroxyphenyl)-3-(3-C-glucosyl-2,4,6-trihydroxyphenyl)propane-1,3-dione = isoorientin + H2O
   note: natural substrates
   ids: MetaCyc RXN-14081
-  (EC 4.2.1.M14): 1-(3,4-dihydroxyphenyl)-3-(3-C-glucosyl-2,4,6-trihydroxyphenyl)propane-1,3-dione = orientin + H2O
   note: natural substrates
   ids: MetaCyc RXN-14082
Gene names in square brackets are Swiss-Prot proteins with that EC number.

Pathway: orientin and isoorientin biosynthesis I (MetaCyc pathway; reactions matched in BKMS-react)